2-hydroxysaclofen
Mus musculus, Comparative Toxicogenomics Database, MeSH C057491

Effects on cell and tissue processes:
- 2-hydroxysaclofen inhibits the reaction [gamma-Aminobutyric Acid results in decreased blastocyst development], in Embryo, Mammalian (PMID 32048404)
